Organism: Homo sapiens
Specific function: G-protein coupled estrogen receptor that binds to 17-beta-estradiol (E2) with high affinity, leading to rapid and transient activation of numerous intracellular signaling pathways. Stimulates cAMP production, calcium mobilization and tyrosine kinase Src inducing the release of heparin-bound epidermal growth factor (HB-EGF) and subsequent transactivation of the epidermal growth factor receptor (EGFR), activating downstream signaling pathways such as PI3K/Akt and ERK/MAPK. Mediates pleiotropic functions among others in the cardiovascular, endocrine, reproductive, immune and central nervous systems. Has a role in cardioprotection by reducing cardiac hypertrophy and perivascular fibrosis in a RAMP3-dependent manner. Regulates arterial blood pressure by stimulating vasodilation and reducing vascular smooth muscle and microvascular endothelial cell proliferation. Plays a role in blood glucose homeostasis contributing to the insulin secretion response by pancreatic beta cells. Triggers mitochondrial apoptosis during pachytene spermatocyte differentiation. Stimulates uterine epithelial cell proliferation. Enhances uterine contractility in response to oxytocin. Contributes to thymic atrophy by inducing apoptosis. Attenuates TNF-mediated endothelial expression of leukocyte adhesion molecules. Promotes neuritogenesis in developing hippocampal neurons. Plays a role in acute neuroprotection against NMDA-induced excitotoxic neuronal death. Increases firing activity and intracellular calcium oscillations in luteinizing hormone-releasing hormone (LHRH) neurons. Inhibits early osteoblast proliferation at growth plate during skeletal development. Inhibits mature adipocyte differentiation and lipid accumulation. Involved in the recruitment of beta-arrestin 2 ARRB2 at the plasma membrane in epithelial cells. Functions also as a receptor for aldosterone mediating rapid regulation of vascular contractibility through the PI3K/ERK signaling pathway. Involved in cancer progression regulation. Stimulates cancer-associated fibroblast (CAF) proliferation by a rapid genomic response through the EGFR/ERK transduction pathway. Associated with EGFR, may act as a transcription factor activating growth regulatory genes (c-fos, cyclin D1). Promotes integrin alpha-5/beta-1 and fibronectin (FN) matrix assembly in breast cancer cells.
Domains: 7tm_1 (PF00001)

## Pathways
Endocrine resistance (map01522); Estrogen signaling pathway (map04915); GnRH secretion (map04929)

## Associated metabolites
Cyclin D1; Epidermal growth factor

## Gene Ontology
Biological process: negative regulation of inflammatory response; cellular response to glucose stimulus; positive regulation of insulin secretion; innate immune response; positive regulation of cell proliferation; adenylate cyclase-activating G-protein coupled receptor signaling pathway; positive regulation of apoptotic process; inflammatory response; positive regulation of endothelial cell apoptotic process; negative regulation of cell proliferation; positive regulation of gene expression; cellular response to tumor necrosis factor; cytosolic calcium ion homeostasis; intracellular steroid hormone receptor signaling pathway; positive regulation of phosphatidylinositol 3-kinase cascade; cell cycle; elevation of cytosolic calcium ion concentration; vasodilation; positive regulation of ERK1 and ERK2 cascade; positive regulation of transcription from RNA polymerase II promoter; positive regulation of epidermal growth factor receptor signaling pathway; positive regulation of G-protein coupled receptor protein signaling pathway; cellular response to peptide hormone stimulus; positive regulation of cysteine-type endopeptidase activity involved in apoptotic process; positive regulation of neurogenesis; positive regulation of release of cytochrome c from mitochondria; negative regulation of ERK1 and ERK2 cascade; positive regulation of cell migration; negative regulation of fat cell differentiation; G-protein coupled receptor signaling pathway; positive regulation of protein phosphorylation; negative regulation of protein kinase B signaling cascade; negative regulation of cell cycle arrest; negative regulation of gene expression; cellular response to estradiol stimulus; steroid hormone mediated signaling pathway; negative regulation of vascular associated smooth muscle cell proliferation; positive regulation of release of sequestered calcium ion into cytosol; negative regulation of lipid biosynthetic process; positive regulation of protein localization to plasma membrane; positive regulation of MAPK cascade; apoptotic chromosome condensation; cellular response to mineralocorticoid stimulus; negative regulation of cell cycle process; negative regulation of leukocyte activation; neuronal action potential; nuclear fragmentation involved in apoptotic nuclear change; positive regulation of cardiac vascular smooth muscle cell differentiation; positive regulation of extrinsic apoptotic signaling pathway; positive regulation of inositol trisphosphate biosynthetic process; positive regulation of neurotransmitter secretion; positive regulation of uterine smooth muscle contraction
Cellular component: endoplasmic reticulum membrane; cytosol; mitochondrial membrane; cytoplasm; endoplasmic reticulum; plasma membrane; nucleus; axon terminus; axon; Golgi membrane; integral to plasma membrane; dendrite; Golgi apparatus; perinuclear region of cytoplasm; presynaptic membrane; nucleolus; intracellular membrane-bounded organelle; nucleoplasm; trans-Golgi network; cytoplasmic vesicle membrane; early endosome; nuclear envelope; postsynaptic density; dendritic shaft; presynaptic active zone; recycling endosome; dendritic spine membrane; dendritic spine head; keratin filament
Molecular function: steroid binding; chromatin binding; steroid hormone receptor activity; G protein-coupled receptor activity; estrogen receptor activity; steroid hormone binding

## References
PMID 14702039, PMID 15489334, PMID 12690205, PMID 19054851, PMID 8920907, PMID 9070864, PMID 9398636, PMID 9141481, PMID 9367686, PMID 9479505, PMID 11043579, PMID 15539556, PMID 15705806, PMID 17379646, PMID 22814378, PMID 23674134, PMID 12027886, PMID 16645038, PMID 18566127, PMID 19179659, PMID 19342448, PMID 19749156, PMID 20551055, PMID 20203690, PMID 19931550, PMID 21427217, PMID 21540189, PMID 21149639, PMID 21354433, PMID 23285008, PMID 23283935, PMID 22521564

Protein: G-protein coupled estrogen receptor 1 (gene GPER1, UniProt Q99527, HMDBP12793); also called Chemoattractant receptor-like 2, Flow-induced endothelial G-protein coupled receptor 1, G protein-coupled estrogen receptor 1, G-protein coupled receptor 30, GPCR-Br, IL8-related receptor DRY12, Lymphocyte-derived G-protein coupled receptor, Membrane estrogen receptor, FEG-1, LYGPR, mER